Reaction: ATP + Uridine <-> ADP + UMP (SABIO-RK)

Homo sapiens: uridine kinase (EC 2.7.1.48).
  ATP + Uridine => ADP + UMP; recombinant; pH 7.6, 37 °C; concentration(ATP) 0.005 M, Vmax 1e-05 mol s^-1 g^-1, concentration(Uridine) 0 to 0.000268 M, Km(Uridine) 0.000268 M, kcat/Km(Uridine) 1200 M^-1 s^-1
  Uridine + ATP => UMP + ADP; recombinant; pH 7.6, 37 °C; kcat/Km(Uridine) 2.6e+04 M^-1 s^-1, concentration(Uridine) 0 to 5e-05 M, Vmax 4.5e-05 mol s^-1 g^-1, concentration(ATP) 0.005 M, Km(Uridine) 5e-05 M
Homo sapiens: uridine kinase (EC 2.7.1.48), UCK1 (Q9HA47). Source: Characteristics of the enzyme uridine-cytidine kinase isolated from a cultured human cell line (PMID 64250).
  ATP + Uridine => ADP + UMP; tissue lymphocytic leukemia cell; rate law Michaelis-Menten; pH 8, 37 °C; concentration(ATP) 0.01 M, concentration(Uridine) 5e-05 to 0.006 M, Vmax 7.917e-08 to 4.389e-07 mol s^-1 g^-1, Km(Uridine) 0.00014 M
  ATP + Uridine => UMP + ADP; tissue myeloblast; rate law Michaelis-Menten; pH 8, 37 °C; concentration(Uridine) 5e-05 to 0.006 M, Km(Uridine) 0.000183 M, concentration(ATP) 0.01 M
Mus musculus: uridine kinase (EC 2.7.1.48), Uck1 (P52623). Source: Activity profiles of deoxynucleoside kinases and 5`-nucleotidases in cultured adipocytes and myoblastic cells: insights into mitochondrial toxicity of nucleoside analogs (PMID 15748706).
  Uridine + ATP => ADP + UMP; tissue 3T3-L1 cell; specific enz. activity 6.865e-09 ± 2.217e-10 mol s^-1 g^-1, concentration(Uridine) 0.000105 M, concentration(ATP) 0.005 M